MNXR121008: reaction in the MetaNetX namespace

Reaction: NADH + butan-2-one + H(+) + O2 = 1-hydroxy-2-butanone + NAD(+) + H2O
Mass and charge balanced.
EC numbers: 1.14.13.M31

The same reaction in each source database:
- MetaCyc RXN-17575: butan-2-one + dioxygen + NADH + H+ = 1-hydroxy-2-butanone + NAD+ + H2O
- Rhea 55792: butan-2-one + NADH + O2 + H(+) = 1-hydroxy-2-butanone + NAD(+) + H2O
- ModelSEED rxn45598: NADH + O2 + H+ + MEK = H2O + NAD + 1-hydroxybutanone
